Caption: Nrf2-keap1 signaling pathway simplified diagram of the downstream effects of nuclear translocation. ARE, antioxidant response element; HO-1, heme oxygenase-1; Keap1, Kelch-like ECH-associated protein 1; NQO1, NAD(P)H: quinone oxidoreductase 1; Nrf2, nuclear factor erythroid 2-related factor 2; SOD, superoxide dismutase.
Paper: Antioxidant Therapy in Pancreatitis. Lourdes Swentek, et al. Antioxidants (Basel). 2021 May;10(5):657. PMC8144986, F1
Pathway figure: Antioxidant Therapy in Pancreatitis
